ASB8 (ankyrin repeat and SOCS box containing 8)
Signalling relations curated in SPIKE. Organism: Homo sapiens.

Interacts with: ELOC (IP) [PMID 16189514]; ELOB (IP) [PMID 16189514]